ath-miR844-5p
Arabidopsis thaliana, miRTarBase

Repressed targets (1):
- AT5G51270, U-box domain-containing protein kinase family protein: Degradome (Functional MTI (Weak)), PMID 18542052
